Psilocin
KEGG compound C08312

[Properties]
- Formula: C12H16N2O
- Exact mass: 204.1263
- Mol weight: 204.27

[Reactions]
- ATP + Psilocin <=> ADP + Psilocybin (R08480, EC 2.7.1.222)
- Psilocybin <=> Psilocin (R12142)

[Pathways]
- Indole alkaloid biosynthesis (map00901)
- Biosynthesis of alkaloids derived from shikimate pathway (map01063)
- Metabolic pathways (map01100)
- Biosynthesis of secondary metabolites (map01110)

[Modules]
- Psilocybin biosynthesis, tryptophan => psilocybin (M00962)

[Classification]
- Natural toxins > Fungal toxins > Mushroom toxins > Alkaloids
- Secondary metabolites in pathway maps [br08011.html] > Biosynthetic pathways and modules of secondary metabolites
- Prodrugs [br08324.html]
- Narcotics and psychotropics in Japan [br08308.html] > Narcotics by Cabinet Order Article 1 (163 substances)

[Cross-references]
- CAS: 520-53-6
- PubChem: 10510
- KNApSAcK: C00001427
- PDB-CCD: 91Q[PDBj]
- NIKKAJI: J12.982H
